beta-Lactose (cpd01354) in ModelSEED biochemistry

formula C12H22O11, charge 0, mass 342.0; SMILES OC[C@H]1O[C@@H](O[C@H]2[C@H](O)[C@@H](O)[C@H](O)O[C@@H]2CO)[C@H](O)[C@@H](O)[C@H]1O; InChIKey GUBGYTABKSRVRQ-DCSYEGIMSA-N

Synonyms: 4-O-beta-D-galactopyranosyl-beta-D-glucopyranose; Galb1-4Glcb; Galbeta1-4Glcbeta; LACTOSE; WURCS=2.0/2,2,1/[a2122h-1b_1-5][a2112h-1b_1-5]/1-2/a4-b1; beta-D-Galp-(1->4)-beta-D-Glcp; beta-D-Lactose; beta-D-galactopyranosyl-(1->4)-beta-D-glucopyranose

KEGG C01970; MetaCyc CPD-15971; ChEBI 36218

Formed in:
- LACT <=> beta-Lactose (rxn11290)
- UDP-galactose + beta-D-Glucose <=> UDP + H+ + beta-Lactose (rxn15047, EC 2.4.1.22)
- UDP-galactose + alpha-D-Glucose <=> UDP + H+ + beta-Lactose (rxn15048, EC 2.4.1.22)
- H2O + Lacto-N-tetraose <=> beta-Lactose + Lacto-N-biose (rxn15525, EC 3.2.1.140)
Consumed in:
- H2O + beta-Lactose <=> beta-D-Glucose + beta D-Galactose (rxn15136, EC 3.2.1.108)
- beta-Lactose + A <=> 3-Ketolactose + AH2 (rxn15232, EC 1.1.99.13)
- beta-Lactose + Protein N-pros-phosphohistidine <=> Lactose-6-phosphate + Protein histidine (rxn15459, EC 2.7.1.69)
- H2O + beta-Lactose <=> beta D-Galactose + alpha-D-Glucose (rxn35560, EC 3.2.1.108)
- H+ [inside] + beta-Lactose [outside] + PTSH-PHOSPHORYLATED [inside] <=> Protein-Histidines [inside] + beta-lactose 6'-phosphate [inside] (rxn43714)
- O2 + beta-Lactose => H2O2 + lactobiono-1,5-lactone (rxn54650)